preaspyridone A (cpd32226) in ModelSEED biochemistry

formula C19H24NO4, charge -1, mass 330.403; SMILES CCC(C)C[C@H](C)C(=O)C1=C([O-])C(Cc2ccc(O)cc2)NC1=O; InChIKey YMUZLHMCRRJFQV-AVERBVTBSA-M

MetaCyc CPD-17150

Formed in:
- ATP + L-Tyrosine + CPD-17151 <=> PPi + AMP + H+ + ACP + preaspyridone A (rxn44871)
Consumed in:
- O2 + 2 H+ + NADH-P-OR-NOP + preaspyridone A <=> H2O + NAD-P-OR-NOP + 14-hydroxypreaspyridone A (rxn41557)
- O2 + H+ + NADH-P-OR-NOP + preaspyridone A <=> 2 H2O + NAD-P-OR-NOP + aspyridone A (rxn47670)
- O2 + Reduced flavin + preaspyridone A <=> H2O + Flavin + 14-hydroxypreaspyridone A (rxn60176)
- O2 + Reduced flavin + preaspyridone A <=> 2 H2O + H+ + Flavin + aspyridone A (rxn60336)